Organism: Homo sapiens
Source: miRTarBase
Content: experimentally tested microRNA to target interactions; genes are those of the organism named

Weak evidence from HITS-CLIP, PMID 19536157 (6):
- TMEM67 (transmembrane protein 67)
- RNF145 (ring finger protein 145)
- KCTD12 (potassium channel tetramerization domain containing 12)
- A1CF (APOBEC1 complementation factor)
- TRMT13 (tRNA methyltransferase 13)
- ZDHHC21 (zDHHC palmitoyltransferase 21)

Weak evidence from HITS-CLIP, PMID 21572407 (1):
MTRNR2L5

Weak evidence from HITS-CLIP, PMID 23313552 (3):
TMED2, ZNF480, ZNF578

Weak evidence from HITS-CLIP, PMID 23824327 (15):
CACNG8, CAPN6, CCN4, CTTNBP2NL, ESD, FSTL4, KCNT2, MAPKAPK5, MOB3A, PAQR5, PDE4C, PHACTR2, PLCG2, PROM1, TFDP2

Weak evidence from HITS-CLIP, PMID 27418678 (4):
MTHFD1 AFTPH IBA57 SPTLC2

Weak evidence from PAR-CLIP, PMID 20371350 (17):
- ITGB1 (integrin subunit beta 1)
- ZNF468 (zinc finger protein 468)
- ZNF772 (zinc finger protein 772)
- PEG10 (paternally expressed 10)
- ACTR2 (actin related protein 2)
- ARF6 (ARF GTPase 6)
- SRSF1 (serine and arginine rich splicing factor 1)
- ZNF846 (zinc finger protein 846)
- ZNF415 (zinc finger protein 415)
- DLX4 (distal-less homeobox 4)
- ZNF525 (zinc finger protein 525)
- ZNF487 (zinc finger protein 487)
- ZFP1 (ZFP1 zinc finger protein)
- TARDBP (TAR DNA binding protein)
- ZNF195 (zinc finger protein 195)
- ZNF286B (zinc finger protein 286B (pseudogene))
- KBTBD2 (kelch repeat and BTB domain containing 2)

Weak evidence from PAR-CLIP, PMID 21572407 (8):
ANKRD27 ARHGEF26 ATP5MK CLN8 GFPT1 HNRNPR KLF13 TSC22D2

Weak evidence from PAR-CLIP, PMID 22012620 (6):
STARD5 PLEK RPRD2 SH3TC2 XKR7 HNRNPA1

Weak evidence from PAR-CLIP, PMID 22100165 (29):
CC2D1B DGKH TFIP11 HEY2 LAMA2 SNRPD1 N4BP2 INTS8 BDP1 WNT5A PFN4 ANAPC1 WDR26 ZNF257 RIOX2 KLHL31 SREK1IP1 TLCD5 EPC2 NAMPT FAM241A OSBPL8 SMYD1 ARL4D ATP10D
ENDOU ENAH ZNF451 CHMP1B

Weak evidence from PAR-CLIP, PMID 22291592 (8):
- DEFB107B (defensin beta 107B)
- RNF213 (ring finger protein 213)
- DEFB107A (defensin beta 107A)
- COQ10B (coenzyme Q10B)
- SLC71A1 (solute carrier family 71 member 1)
- REPS1 (RALBP1 associated Eps domain containing 1)
- KMT2A (lysine methyltransferase 2A)
- GABRB1 (gamma-aminobutyric acid type A receptor subunit beta1)

Weak evidence from PAR-CLIP, PMID 23446348 (10):
INCENP ZNF121 ZNF732 ZNF83 PDPK1 PEX13 ZNF669 ZNF616 ZNF394 RAB5C

Weak evidence from PAR-CLIP, PMID 23592263 (11):
ANKRD40, APPBP2, HMGB2, KLHDC3, LAMTOR3, LPP, MCL1, PPP2R5E, RAPGEF1, SFXN1, XYLB

Weak evidence from PAR-CLIP, PMID 24398324 (1):
STARD13

Weak evidence from PAR-CLIP, PMID 27292025 (2):
- DYNC1LI2 (dynein cytoplasmic 1 light intermediate chain 2)
- SH3RF2 (SH3 domain containing ring finger 2)

microRNA: hsa-miR-4452
